Phase I In Vitro Metabolic Profiling of the Synthetic Cannabinoid Receptor Agonists CUMYL-THPINACA and ADAMANTYL-THPINACA
Phase I In Vitro Metabolic Profiling of the Synthetic Cannabinoid Receptor Agonists CUMYL-THPINACA and ADAMANTYL-THPINACA. Manuela Carla Monti, et al. Metabolites. 2021 Aug;11(8):470. PMC8398790, F2

Proposed metabolic pathway for CUMYL-THPINACA.
